aflatrem biosynthesis (MetaCyc pathway; reactions matched in BKMS-react)

-  (EC 2.5.1): Paspalinine + Dimethylallyl diphosphate <=> Aflatrem + Diphosphate
   note: natural substrates
   ids: MetaCyc RXN-15739
-  (EC 1.14.19): 13-desoxypaxilline + reduced [NADPH-hemoprotein reductase] + dioxygen = paspalicine + oxidized [NADPH-hemoprotein reductase] + H2O
   note: natural substrates, generic, protein
   ids: MetaCyc RXN-15737
-  (EC 1.14.14): paspalicine + dioxygen + reduced [NADPH-hemoprotein reductase] = paspalinine + oxidized [NADPH-hemoprotein reductase] + H2O
   note: natural substrates, generic, protein
   ids: MetaCyc RXN-15738
Gene names in square brackets are Swiss-Prot proteins with that EC number.